Reaction: (R)-carnitine (MNXM1105737) + CO2 (MNXM13) + succinate (MNXM25) = 2-oxoglutarate (MNXM1368744) + O2 (MNXM735438) + 4-(trimethylamino)butanoate (MNXM738927)
Mass and charge balanced.
Compounds:
- (R)-carnitine (MNXM1105737; chebi:16347), C7H15NO3, charge 0, SMILES C[N+](C)(C)C[C@H](O)CC(=O)[O-]
- CO2 (MNXM13; chebi:16526), CO2, charge 0, SMILES O=C=O
- succinate (MNXM25; chebi:30031), C4H4O4, charge -2, SMILES O=C([O-])CCC(=O)[O-]
- 2-oxoglutarate (MNXM1368744; chebi:16810), C5H4O5, charge -2, SMILES O=C([O-])CCC(=O)C(=O)[O-]
- O2 (MNXM735438; chebi:15379), O2, charge 0, SMILES O=O
- 4-(trimethylamino)butanoate (MNXM738927; chebi:16244), C7H15NO2, charge 0, SMILES C[N+](C)(C)CCCC(=O)[O-]

The same reaction in each source database:
- BiGG: CO2 CO2 + L-Carnitine + Succinate = 2-Oxoglutarate + O2 O2 + 4-Trimethylammoniobutanoate
- MetaCyc: gamma-butyrobetaine + 2-oxoglutarate + dioxygen => L-carnitine + succinate + CO2
- SABIO-RK: O2 + 2-Oxoglutarate + 4-Trimethylammoniobutanoate = CO2 + L-Carnitine + Succinate
- ModelSEED: O2 + 2-Oxoglutarate + gamma-butyrobetaine = CO2 + Succinate + Carnitine

Names: 4-Trimethylammoniobutanoate,2-oxoglutarate:oxygen oxidoreductase (3-hydroxylating); (3-hydroxylating); 4-Trimethylammoniobutanoate,2-oxoglutarate:oxygen oxidoreductase; 4-trimethylammoniobutanoate,2-oxoglutarate:oxygen oxidoreductase (3-hydroxylating); R02397; alpha-butyrobetaine hydroxylase; butyrobetaine hydroxylase; gamma-butyrobetaine dioxygenase; gamma-butyrobetaine hydroxylase
EC numbers: 1.14.11.1 (gamma-butyrobetaine dioxygenase)
Source identifiers: BiGG BBHOX, MetaCyc 1.14.11.1-RXN, SABIO-RK 6990, ModelSEED rxn01727, ModelSEED rxn15329
MetaNetX MNXR153089
